# S-Cysteinylglycine-thiohydroximate <=> Thiohydroximic acid
KEGG reaction R13770

[Equation]
S-Cysteinylglycine-thiohydroximate <=> Thiohydroximic acid
